iECS88_1305: Cell Envelope Biosynthesis
Organism: Escherichia coli S88
132 reactions and 50 genes.

1. 3-oxoacyl-[acyl-carrier-protein] reductase (n-C4:0) (3OAR40), EC 1.1.1.100
   Acetoacetyl-ACP + H+ + NADPH <=> (3R)-3-Hydroxyacyl-[acyl-carrier protein] + NADP+  (cytosol)
   Genes: fabG [ECS88_1107]

2. 3-hydroxyacyl-[acyl-carrier-protein] dehydratase (n-C4:0) (3HAD40), EC 4.2.1.58
   (3R)-3-Hydroxyacyl-[acyl-carrier protein] => But-2-enoyl-[acyl-carrier protein] + H2O  (cytosol)
   Genes: fabA [ECS88_0975] or fabZ [ECS88_0191]

3. Enoyl-[acyl-carrier-protein] reductase (NADH) (n-C4:0) (EAR40x), EC 2.3.1.-
   But-2-enoyl-[acyl-carrier protein] + H+ + NADH => Butyryl-ACP (n-C4:0ACP) + NAD+  (cytosol)
   Genes: fabI [ECS88_1430]

4. 3-oxoacyl-[acyl-carrier-protein] synthase (n-C6:0) (3OAS60), EC 2.3.1.86
   Butyryl-ACP (n-C4:0ACP) + H+ + Malonyl-[acyl-carrier protein] => 3-Oxohexanoyl-[acyl-carrier protein] + Acyl carrier protein + CO2  (cytosol)
   Genes: fabF [ECS88_1109] or fabB [ECS88_2471]

5. 3-oxoacyl-[acyl-carrier-protein] reductase (n-C6:0) (3OAR60), EC 2.3.1.86, 2.3.1.-, 2.3.1.85, 1.1.1.100
   3-Oxohexanoyl-[acyl-carrier protein] + H+ + NADPH <=> (R)-3-Hydroxyhexanoyl-[acyl-carrier protein] + NADP+  (cytosol)
   Genes: fabG [ECS88_1107]

6. 3-hydroxyacyl-[acyl-carrier-protein] dehydratase (n-C6:0) (3HAD60), EC 2.3.1.85, 4.2.1.58, 2.3.1.86, 4.2.1.59, 2.3.1.-
   (R)-3-Hydroxyhexanoyl-[acyl-carrier protein] => H2O + Trans-Hex-2-enoyl-[acyl-carrier protein]  (cytosol)
   Genes: fabA [ECS88_0975] or fabZ [ECS88_0191]

7. Enoyl-[acyl-carrier-protein] reductase (NADH) (n-C6:0) (EAR60x), EC 2.3.1.-
   H+ + NADH + Trans-Hex-2-enoyl-[acyl-carrier protein] => Hexanoyl-ACP (n-C6:0ACP) + NAD+  (cytosol)
   Genes: fabI [ECS88_1430]

8. 3-oxoacyl-[acyl-carrier-protein] synthase (n-C8:0) (3OAS80), EC 2.3.1.86
   H+ + Hexanoyl-ACP (n-C6:0ACP) + Malonyl-[acyl-carrier protein] => 3-Oxooctanoyl-[acyl-carrier protein] + Acyl carrier protein + CO2  (cytosol)
   Genes: fabB [ECS88_2471] or fabF [ECS88_1109]

9. 3-oxoacyl-[acyl-carrier-protein] reductase (n-C8:0) (3OAR80), EC 2.3.1.86, 2.3.1.-, 2.3.1.85, 1.1.1.100
   3-Oxooctanoyl-[acyl-carrier protein] + H+ + NADPH <=> (R)-3-Hydroxyoctanoyl-[acyl-carrier protein] + NADP+  (cytosol)
   Genes: fabG [ECS88_1107]

10. 3-hydroxyacyl-[acyl-carrier-protein] dehydratase (n-C8:0) (3HAD80), EC 2.3.1.85, 4.2.1.58, 2.3.1.86, 4.2.1.61, 4.2.1.59, 2.3.1.-
   (R)-3-Hydroxyoctanoyl-[acyl-carrier protein] => H2O + Trans-Oct-2-enoyl-[acyl-carrier protein]  (cytosol)
   Genes: fabA [ECS88_0975] or fabZ [ECS88_0191]

11. Enoyl-[acyl-carrier-protein] reductase (NADH) (n-C8:0) (EAR80x), EC 2.3.1.-
   H+ + NADH + Trans-Oct-2-enoyl-[acyl-carrier protein] => NAD+ + Octanoyl-ACP (n-C8:0ACP)  (cytosol)
   Genes: fabI [ECS88_1430]

12. 3-oxoacyl-[acyl-carrier-protein] synthase (n-C10:0) (3OAS100), EC 2.3.1.86
   H+ + Malonyl-[acyl-carrier protein] + Octanoyl-ACP (n-C8:0ACP) => 3-Oxodecanoyl-[acyl-carrier protein] + Acyl carrier protein + CO2  (cytosol)
   Genes: fabB [ECS88_2471] or fabF [ECS88_1109]

13. 3-oxoacyl-[acyl-carrier-protein] reductase (n-C10:0) (3OAR100), EC 2.3.1.86, 2.3.1.-, 2.3.1.85, 1.1.1.100
   3-Oxodecanoyl-[acyl-carrier protein] + H+ + NADPH <=> (R)-3-Hydroxydecanoyl-[acyl-carrier protein] + NADP+  (cytosol)
   Genes: fabG [ECS88_1107]

14. 3-hydroxyacyl-[acyl-carrier-protein] dehydratase (n-C10:0) (3HAD100), EC 2.3.1.85, 4.2.1.58, 4.2.1.60, 2.3.1.86, 4.2.1.61, 4.2.1.59, 2.3.1.-
   (R)-3-Hydroxydecanoyl-[acyl-carrier protein] => H2O + Trans-Dec-2-enoyl-[acyl-carrier protein]  (cytosol)
   Genes: fabA [ECS88_0975] or fabZ [ECS88_0191]

15. Enoyl-[acyl-carrier-protein] reductase (NADH) (n-C10:0) (EAR100x), EC 2.3.1.-
   H+ + NADH + Trans-Dec-2-enoyl-[acyl-carrier protein] => Decanoyl-ACP (n-C10:0ACP) + NAD+  (cytosol)
   Genes: fabI [ECS88_1430]

16. 3-oxoacyl-[acyl-carrier-protein] synthase (n-C12:0) (3OAS120), EC 2.3.1.86
   Decanoyl-ACP (n-C10:0ACP) + H+ + Malonyl-[acyl-carrier protein] => 3-Oxododecanoyl-[acyl-carrier protein] + Acyl carrier protein + CO2  (cytosol)
   Genes: fabF [ECS88_1109] or fabB [ECS88_2471]

17. 3-oxoacyl-[acyl-carrier-protein] reductase (n-C12:0) (3OAR120), EC 2.3.1.86, 2.3.1.-, 2.3.1.85, 1.1.1.100
   3-Oxododecanoyl-[acyl-carrier protein] + H+ + NADPH <=> (R)-3-Hydroxydodecanoyl-[acyl-carrier protein] + NADP+  (cytosol)
   Genes: fabG [ECS88_1107]

18. 3-hydroxyacyl-[acyl-carrier-protein] dehydratase (n-C12:0) (3HAD120), EC 2.3.1.85, 4.2.1.58, 4.2.1.60, 2.3.1.86, 4.2.1.61, 4.2.1.59, 2.3.1.-
   (R)-3-Hydroxydodecanoyl-[acyl-carrier protein] => H2O + Trans-Dodec-2-enoyl-[acyl-carrier protein]  (cytosol)
   Genes: fabZ [ECS88_0191] or fabA [ECS88_0975]

19. Enoyl-[acyl-carrier-protein] reductase (NADH) (n-C12:0) (EAR120x), EC 2.3.1.-
   H+ + NADH + Trans-Dodec-2-enoyl-[acyl-carrier protein] => Dodecanoyl-ACP (n-C12:0ACP) + NAD+  (cytosol)
   Genes: fabI [ECS88_1430]

20. 3-oxoacyl-[acyl-carrier-protein] synthase (n-C14:0) (3OAS140), EC 2.3.1.86
   Dodecanoyl-ACP (n-C12:0ACP) + H+ + Malonyl-[acyl-carrier protein] => 3-Oxotetradecanoyl-[acyl-carrier protein] + Acyl carrier protein + CO2  (cytosol)
   Genes: fabB [ECS88_2471] or fabF [ECS88_1109]

21. 3-oxoacyl-[acyl-carrier-protein] reductase (n-C14:0) (3OAR140), EC 2.3.1.86, 2.3.1.-, 2.3.1.85, 1.1.1.100
   3-Oxotetradecanoyl-[acyl-carrier protein] + H+ + NADPH <=> (R)-3-Hydroxytetradecanoyl-[acyl-carrier protein] + NADP+  (cytosol)
   Genes: fabG [ECS88_1107]

22. 3-hydroxyacyl-[acyl-carrier-protein] dehydratase (n-C14:0) (3HAD140), EC 2.3.1.85, 2.3.1.86, 4.2.1.61, 4.2.1.59, 2.3.1.-
   (R)-3-Hydroxytetradecanoyl-[acyl-carrier protein] => H2O + Trans-Tetradec-2-enoyl-[acyl-carrier protein]  (cytosol)
   Genes: fabA [ECS88_0975] or fabZ [ECS88_0191]

23. Enoyl-[acyl-carrier-protein] reductase (NADH) (n-C14:0) (EAR140x), EC 2.3.1.-
   H+ + NADH + Trans-Tetradec-2-enoyl-[acyl-carrier protein] => Myristoyl-ACP (n-C14:0ACP) + NAD+  (cytosol)
   Genes: fabI [ECS88_1430]

24. 3-oxoacyl-[acyl-carrier-protein] synthase (n-C16:0) (3OAS160), EC 2.3.1.86
   H+ + Malonyl-[acyl-carrier protein] + Myristoyl-ACP (n-C14:0ACP) => 3-Oxohexadecanoyl-[acyl-carrier protein] + Acyl carrier protein + CO2  (cytosol)
   Genes: fabB [ECS88_2471] or fabF [ECS88_1109]

25. 3-oxoacyl-[acyl-carrier-protein] reductase (n-C16:0) (3OAR160), EC 2.3.1.86, 2.3.1.-, 2.3.1.85, 1.1.1.100
   3-Oxohexadecanoyl-[acyl-carrier protein] + H+ + NADPH <=> R-3-hydroxypalmitoyl-[acyl-carrier protein] + NADP+  (cytosol)
   Genes: fabG [ECS88_1107]

26. 3-hydroxyacyl-[acyl-carrier-protein] dehydratase (n-C16:0) (3HAD160), EC 2.3.1.85, 2.3.1.86, 4.2.1.61, 4.2.1.59, 2.3.1.-
   R-3-hydroxypalmitoyl-[acyl-carrier protein] => H2O + Trans-Hexadec-2-enoyl-[acyl-carrier protein]  (cytosol)
   Genes: fabA [ECS88_0975] or fabZ [ECS88_0191]

27. Enoyl-[acyl-carrier-protein] reductase (NADH) (n-C16:0) (EAR160x), EC 1.3.1.9
   H+ + NADH + Trans-Hexadec-2-enoyl-[acyl-carrier protein] => NAD+ + Palmitoyl-ACP (n-C16:0ACP)  (cytosol)
   Genes: fabI [ECS88_1430]

28. 3-oxoacyl-[acyl-carrier-protein] synthase (n-C18:0) (3OAS180), EC 2.3.1.41
   H+ + Malonyl-[acyl-carrier protein] + Palmitoyl-ACP (n-C16:0ACP) => 3-Oxooctadecanoyl-[acyl-carrier protein] + Acyl carrier protein + CO2  (cytosol)
   Genes: fabF [ECS88_1109] or fabB [ECS88_2471]

29. 3-oxoacyl-[acyl-carrier-protein] reductase (n-C18:0) (3OAR180), EC 1.1.1.100
   3-Oxooctadecanoyl-[acyl-carrier protein] + H+ + NADPH <=> (R)-3-Hydroxyoctadecanoyl-[acyl-carrier protein] + NADP+  (cytosol)
   Genes: fabG [ECS88_1107]

30. 3-hydroxyacyl-[acyl-carrier-protein] dehydratase (n-C18:0) (3HAD180), EC 4.2.1.61, 4.2.1.-, 2.3.1.-
   (R)-3-Hydroxyoctadecanoyl-[acyl-carrier protein] => H2O + Trans-octadec-2-enoyl-[acyl-carrier protein]  (cytosol)
   Genes: fabA [ECS88_0975] or fabZ [ECS88_0191]

31. Enoyl-[acyl-carrier-protein] reductase (NADH) (n-C18:0) (EAR180x), EC 1.3.1.9
   H+ + NADH + Trans-octadec-2-enoyl-[acyl-carrier protein] => NAD+ + Octadecanoyl-ACP (n-C18:0ACP)  (cytosol)
   Genes: fabI [ECS88_1430]

32. Enoyl-[acyl-carrier-protein] reductase (NADPH) (n-C18:0) (EAR180y), EC 1.3.1.10
   H+ + NADPH + Trans-octadec-2-enoyl-[acyl-carrier protein] => NADP+ + Octadecanoyl-ACP (n-C18:0ACP)  (cytosol)
   Genes: fabI [ECS88_1430]

33. Acyl-[acyl-carrier-protein] synthetase (n-C14:0) (AACPS1), EC 6.2.1.20
   Acyl carrier protein + ATP + Tetradecanoate (n-C14:0) => AMP + Myristoyl-ACP (n-C14:0ACP) + Diphosphate  (cytosol)
   Genes: aas [ECS88_3131] and acpP [ECS88_1108]

34. Fatty-acyl-ACP hydrolase (FA140ACPHi), EC 3.1.2.14
   H2O + Myristoyl-ACP (n-C14:0ACP) => Acyl carrier protein + H+ + Tetradecanoate (n-C14:0)  (cytosol)
   Genes: acpH [ECS88_0399]

35. Acyl-[acyl-carrier-protein] synthetase  (n-C14:1) (AACPS2), EC 6.2.1.20
   Acyl carrier protein + ATP + Tetradecenoate (n-C14:1) => AMP + Diphosphate + Cis-tetradec-7-enoyl-[acyl-carrier protein] (n-C14:1)  (cytosol)
   Genes: aas [ECS88_3131] and acpP [ECS88_1108]

36. 3-oxoacyl-[acyl-carrier-protein] synthase (n-C16:1) (3OAS161), EC 2.3.1.41
   H+ + Malonyl-[acyl-carrier protein] + Cis-tetradec-7-enoyl-[acyl-carrier protein] (n-C14:1) => 3-oxo-cis-palm-9-eoyl-[acyl-carrier protein] + Acyl carrier protein + CO2  (cytosol)
   Genes: fabB [ECS88_2471]

37. 3-oxoacyl-[acyl-carrier-protein] reductase (n-C16:1) (3OAR161), EC 1.1.1.100
   3-oxo-cis-palm-9-eoyl-[acyl-carrier protein] + H+ + NADPH => (R)-3-hydroxy-cis-palm-9-eoyl-[acyl-carrier protein] + NADP+  (cytosol)
   Genes: fabG [ECS88_1107]

38. 3-hydroxyacyl-[acyl-carrier-protein] dehydratase (n-C16:1) (3HAD161), EC 4.2.1.61
   (R)-3-hydroxy-cis-palm-9-eoyl-[acyl-carrier protein] => H2O + Trans-3-cis-9-palmitoleoyl-[acyl-carrier protein]  (cytosol)
   Genes: fabZ [ECS88_0191] or fabA [ECS88_0975]

39. Enoyl-[acyl-carrier-protein] reductase (NADH) (n-C16:1) (EAR161x), EC 1.3.1.9
   H+ + NADH + Trans-3-cis-9-palmitoleoyl-[acyl-carrier protein] => Cis-hexadec-9-enoyl-[acyl-carrier protein] (n-C16:1) + NAD+  (cytosol)
   Genes: fabI [ECS88_1430]

40. 3-oxoacyl-[acyl-carrier-protein] synthase (n-C18:1) (3OAS181), EC 2.3.1.179
   H+ + Cis-hexadec-9-enoyl-[acyl-carrier protein] (n-C16:1) + Malonyl-[acyl-carrier protein] => 3-oxo-cis-vacc-11-enoyl-[acyl-carrier protein] + Acyl carrier protein + CO2  (cytosol)
   Genes: fabF [ECS88_1109]

41. 3-oxoacyl-[acyl-carrier-protein] reductase (n-C18:1) (3OAR181), EC 1.1.1.100
   3-oxo-cis-vacc-11-enoyl-[acyl-carrier protein] + H+ + NADPH => (R)-3-hydroxy-cis-vacc-11-enoyl-[acyl-carrier protein] + NADP+  (cytosol)
   Genes: fabG [ECS88_1107]

42. 3-hydroxyacyl-[acyl-carrier-protein] dehydratase (n-C18:1) (3HAD181), EC 4.2.1.61
   (R)-3-hydroxy-cis-vacc-11-enoyl-[acyl-carrier protein] => H2O + Trans-3-cis-11-vacceoyl-[acyl-carrier protein]  (cytosol)
   Genes: fabA [ECS88_0975] or fabZ [ECS88_0191]

43. Enoyl-[acyl-carrier-protein] reductase (NADH) (n-C18:1) (EAR181x), EC 1.3.1.9
   H+ + NADH + Trans-3-cis-11-vacceoyl-[acyl-carrier protein] => NAD+ + Cis-octadec-11-enoyl-[acyl-carrier protein] (n-C18:1)  (cytosol)
   Genes: fabI [ECS88_1430]

44. Enoyl-[acyl-carrier-protein] reductase (NADPH) (n-C18:1) (EAR181y), EC 1.3.1.10
   H+ + NADPH + Trans-3-cis-11-vacceoyl-[acyl-carrier protein] => NADP+ + Cis-octadec-11-enoyl-[acyl-carrier protein] (n-C18:1)  (cytosol)
   Genes: fabI [ECS88_1430]

45. Acyl-[acyl-carrier-protein] synthetase  (n-C16:0) (AACPS3), EC 6.2.1.20
   Acyl carrier protein + ATP + Hexadecanoate (n-C16:0) => AMP + Palmitoyl-ACP (n-C16:0ACP) + Diphosphate  (cytosol)
   Genes: aas [ECS88_3131] and acpP [ECS88_1108]

46. Fatty-acyl-ACP hydrolase (FA160ACPHi), EC 3.1.2.14
   H2O + Palmitoyl-ACP (n-C16:0ACP) => Acyl carrier protein + H+ + Hexadecanoate (n-C16:0)  (cytosol)
   Genes: acpH [ECS88_0399]

47. Acyl-[acyl-carrier-protein] synthetase  (n-C16:1) (AACPS4)
   Acyl carrier protein + ATP + Hexadecenoate (n-C16:1) => AMP + Cis-hexadec-9-enoyl-[acyl-carrier protein] (n-C16:1) + Diphosphate  (cytosol)
   Genes: aas [ECS88_3131] and acpP [ECS88_1108]

48. Fatty-acyl-ACP hydrolase (FA161ACPHi), EC 3.1.2.14
   H2O + Cis-hexadec-9-enoyl-[acyl-carrier protein] (n-C16:1) => Acyl carrier protein + H+ + Hexadecenoate (n-C16:1)  (cytosol)
   Genes: acpH [ECS88_0399]

49. Acyl-[acyl-carrier-protein] synthetase  (n-C18:1) (AACPS5)
   Acyl carrier protein + ATP + Octadecenoate (n-C18:1) => AMP + Cis-octadec-11-enoyl-[acyl-carrier protein] (n-C18:1) + Diphosphate  (cytosol)
   Genes: aas [ECS88_3131] and acpP [ECS88_1108]

50. Acyl-[acyl-carrier-protein] synthetase  (n-C18:0) (AACPS6), EC 6.2.1.20
   Acyl carrier protein + ATP + Octadecanoate (n-C18:0) => AMP + Octadecanoyl-ACP (n-C18:0ACP) + Diphosphate  (cytosol)
   Genes: aas [ECS88_3131] and acpP [ECS88_1108]

51. Acyl-[acyl-carrier-protein] synthetase  (n-C12:0) (AACPS7), EC 6.2.1.
   Acyl carrier protein + ATP + Dodecanoate (n-C12:0) => AMP + Dodecanoyl-ACP (n-C12:0ACP) + Diphosphate  (cytosol)
   Genes: aas [ECS88_3131] and acpP [ECS88_1108]

52. Fatty-acyl-ACP hydrolase (FA120ACPHi), EC 3.1.2.21
   Dodecanoyl-ACP (n-C12:0ACP) + H2O => Acyl carrier protein + Dodecanoate (n-C12:0) + H+  (cytosol)
   Genes: acpH [ECS88_0399]

53. Acyl-[acyl-carrier-protein] synthetase  (n-C10:0) (AACPS8), EC 6.2.1.20
   Acyl carrier protein + ATP + Decanoate (n-C10:0) => AMP + Decanoyl-ACP (n-C10:0ACP) + Diphosphate  (cytosol)
   Genes: aas [ECS88_3131] and acpP [ECS88_1108]

54. Fatty-acyl-ACP hydrolase (FA100ACPHi), EC 3.1.2.21
   Decanoyl-ACP (n-C10:0ACP) + H2O => Acyl carrier protein + Decanoate (n-C10:0) + H+  (cytosol)
   Genes: acpH [ECS88_0399]

55. Acyl-[acyl-carrier-protein] synthetase  (n-C8:0) (AACPS9), EC 6.2.1.
   Acyl carrier protein + ATP + Octanoate (n-C8:0) => AMP + Octanoyl-ACP (n-C8:0ACP) + Diphosphate  (cytosol)
   Genes: aas [ECS88_3131] and acpP [ECS88_1108]

56. Fatty-acyl-ACP hydrolase (FA80ACPHi), EC 3.1.2.21
   H2O + Octanoyl-ACP (n-C8:0ACP) => Acyl carrier protein + H+ + Octanoate (n-C8:0)  (cytosol)
   Genes: acpH [ECS88_0399]

57. Enoyl-[acyl-carrier-protein] reductase (NADPH) (n-C16:1) (EAR161y), EC 1.3.1.10
   H+ + NADPH + Trans-3-cis-9-palmitoleoyl-[acyl-carrier protein] => Cis-hexadec-9-enoyl-[acyl-carrier protein] (n-C16:1) + NADP+  (cytosol)
   Genes: fabI [ECS88_1430]

58. Fatty-acyl-ACP hydrolase (FA141ACPHi), EC 3.1.2.14
   H2O + Cis-tetradec-7-enoyl-[acyl-carrier protein] (n-C14:1) => Acyl carrier protein + H+ + Tetradecenoate (n-C14:1)  (cytosol)
   Genes: acpH [ECS88_0399]

59. Enoyl-[acyl-carrier-protein] reductase (NADPH) (n-C16:0) (EAR160y), EC 1.3.1.10
   H+ + NADPH + Trans-Hexadec-2-enoyl-[acyl-carrier protein] => NADP+ + Palmitoyl-ACP (n-C16:0ACP)  (cytosol)
   Genes: fabI [ECS88_1430]

60. Enoyl-[acyl-carrier-protein] reductase (NADPH) (n-C14:0) (EAR140y), EC 2.3.1.86
   H+ + NADPH + Trans-Tetradec-2-enoyl-[acyl-carrier protein] => Myristoyl-ACP (n-C14:0ACP) + NADP+  (cytosol)
   Genes: fabI [ECS88_1430]

61. Enoyl-[acyl-carrier-protein] reductase (NADPH) (n-C12:0) (EAR120y), EC 2.3.1.86
   H+ + NADPH + Trans-Dodec-2-enoyl-[acyl-carrier protein] => Dodecanoyl-ACP (n-C12:0ACP) + NADP+  (cytosol)
   Genes: fabI [ECS88_1430]

62. Enoyl-[acyl-carrier-protein] reductase (NADPH) (n-C10:0) (EAR100y), EC 2.3.1.86
   H+ + NADPH + Trans-Dec-2-enoyl-[acyl-carrier protein] => Decanoyl-ACP (n-C10:0ACP) + NADP+  (cytosol)
   Genes: fabI [ECS88_1430]

63. Trans-2-decenoyl-ACP isomerase (T2DECAI)
   Trans-Dec-2-enoyl-[acyl-carrier protein] <=> Cis-dec-3-enoyl-[acyl-carrier protein] (n-C10:1)  (cytosol)
   Genes: fabA [ECS88_0975]

64. 3-oxoacyl-[acyl-carrier-protein] synthase (n-C12:1) (3OAS121), EC 2.3.1.41
   Cis-dec-3-enoyl-[acyl-carrier protein] (n-C10:1) + H+ + Malonyl-[acyl-carrier protein] => 3-oxo-cis-dodec-5-enoyl-[acyl-carrier protein] + Acyl carrier protein + CO2  (cytosol)
   Genes: fabB [ECS88_2471]

65. 3-oxoacyl-[acyl-carrier-protein] reductase (n-C12:1) (3OAR121), EC 1.1.1.100
   3-oxo-cis-dodec-5-enoyl-[acyl-carrier protein] + H+ + NADPH => (R)-3-hydroxy-cis-dodec-5-enoyl-[acyl-carrier protein] + NADP+  (cytosol)
   Genes: fabG [ECS88_1107]

66. 3-hydroxyacyl-[acyl-carrier-protein] dehydratase (n-C12:1) (3HAD121), EC 4.2.1.61
   (R)-3-hydroxy-cis-dodec-5-enoyl-[acyl-carrier protein] => H2O + Trans-3-cis-5-dodecenoyl-[acyl-carrier protein]  (cytosol)
   Genes: fabZ [ECS88_0191] or fabA [ECS88_0975]

67. Enoyl-[acyl-carrier-protein] reductase (NADH) (n-C12:1) (EAR121x), EC 1.3.1.9
   H+ + NADH + Trans-3-cis-5-dodecenoyl-[acyl-carrier protein] => Cis-dodec-5-enoyl-[acyl-carrier protein] (n-C12:1) + NAD+  (cytosol)
   Genes: fabI [ECS88_1430]

68. 3-oxoacyl-[acyl-carrier-protein] synthase (n-C14:1) (3OAS141), EC 2.3.1.41
   Cis-dodec-5-enoyl-[acyl-carrier protein] (n-C12:1) + H+ + Malonyl-[acyl-carrier protein] => 3-oxo-cis-myristol-7-eoyl-[acyl-carrier protein] + Acyl carrier protein + CO2  (cytosol)
   Genes: fabB [ECS88_2471]

69. 3-oxoacyl-[acyl-carrier-protein] reductase (n-C14:1) (3OAR141), EC 1.1.1.100
   3-oxo-cis-myristol-7-eoyl-[acyl-carrier protein] + H+ + NADPH => (R)-3-hydroxy-cis-myristol-7-eoyl-[acyl-carrier protein] + NADP+  (cytosol)
   Genes: fabG [ECS88_1107]

70. 3-hydroxyacyl-[acyl-carrier-protein] dehydratase (n-C14:1) (3HAD141), EC 4.2.1.61
   (R)-3-hydroxy-cis-myristol-7-eoyl-[acyl-carrier protein] => H2O + Trans-3-cis-7-myristoleoyl-[acyl-carrier protein]  (cytosol)
   Genes: fabA [ECS88_0975] or fabZ [ECS88_0191]

71. Enoyl-[acyl-carrier-protein] reductase (NADH) (n-C14:1) (EAR141x), EC 1.3.1.9
   H+ + NADH + Trans-3-cis-7-myristoleoyl-[acyl-carrier protein] => NAD+ + Cis-tetradec-7-enoyl-[acyl-carrier protein] (n-C14:1)  (cytosol)
   Genes: fabI [ECS88_1430]

72. Enoyl-[acyl-carrier-protein] reductase (NADPH) (n-C14:1) (EAR141y), EC 1.3.1.10
   H+ + NADPH + Trans-3-cis-7-myristoleoyl-[acyl-carrier protein] => NADP+ + Cis-tetradec-7-enoyl-[acyl-carrier protein] (n-C14:1)  (cytosol)
   Genes: fabI [ECS88_1430]

73. Enoyl-[acyl-carrier-protein] reductase (NADPH) (n-C12:1) (EAR121y), EC 1.3.1.10
   H+ + NADPH + Trans-3-cis-5-dodecenoyl-[acyl-carrier protein] => Cis-dodec-5-enoyl-[acyl-carrier protein] (n-C12:1) + NADP+  (cytosol)
   Genes: fabI [ECS88_1430]

74. Enoyl-[acyl-carrier-protein] reductase (NADPH) (n-C8:0) (EAR80y), EC 2.3.1.86
   H+ + NADPH + Trans-Oct-2-enoyl-[acyl-carrier protein] => NADP+ + Octanoyl-ACP (n-C8:0ACP)  (cytosol)
   Genes: fabI [ECS88_1430]

75. Enoyl-[acyl-carrier-protein] reductase (NADPH) (n-C6:0) (EAR60y), EC 2.3.1.86
   H+ + NADPH + Trans-Hex-2-enoyl-[acyl-carrier protein] => Hexanoyl-ACP (n-C6:0ACP) + NADP+  (cytosol)
   Genes: fabI [ECS88_1430]

76. Enoyl-[acyl-carrier-protein] reductase (NADPH) (n-C4:0) (EAR40y), EC 2.3.1.86
   But-2-enoyl-[acyl-carrier protein] + H+ + NADPH => Butyryl-ACP (n-C4:0ACP) + NADP+  (cytosol)
   Genes: fabI [ECS88_1430]

77. D-alanine-D-alanine ligase (reversible) (ALAALAr), EC 6.3.2.4
   2 D-Alanine + ATP <=> ADP + D-Alanyl-D-alanine + H+ + Phosphate  (cytosol)
   Genes: ddlA [ECS88_0375] or ddlB [ECS88_0095]

78. UDP-N-acetylmuramoyl-L-alanyl-D-glutamyl-meso-2,6-diaminopimeloyl-D-alanyl-D-alanine synthetase (UGMDDS), EC 6.3.2.10
   D-Alanyl-D-alanine + ATP + UDP-N-acetylmuramoyl-L-alanyl-D-gamma-glutamyl-meso-2,6-diaminopimelate => ADP + H+ + Phosphate + UDP-N-acetylmuramoyl-L-alanyl-D-glutamyl-meso-2,6-diaminopimeloyl-D-alanyl-D-alanine  (cytosol)
   Genes: murF [ECS88_0089]

79. Phospho-N-acetylmuramoyl-pentapeptide-transferase (meso-2,6-diaminopimelate) (PAPPT3), EC 2.7.8.13
   Undecaprenyl phosphate + UDP-N-acetylmuramoyl-L-alanyl-D-glutamyl-meso-2,6-diaminopimeloyl-D-alanyl-D-alanine => Undecaprenyl-diphospho-N-acetylmuramoyl-L-alanyl-D-glutamyl-meso-2,6-diaminopimeloyl-D-alanyl-D-alanine + UMP  (cytosol)
   Genes: mraY [ECS88_0090]

80. UDP-N-acetylglucosamine-N-acetylmuramyl-(pentapeptide)pyrophosphoryl-undecaprenol N-acetylglucosamine transferase (UAGPT3), EC 2.4.1.227
   UDP-N-acetyl-D-glucosamine + Undecaprenyl-diphospho-N-acetylmuramoyl-L-alanyl-D-glutamyl-meso-2,6-diaminopimeloyl-D-alanyl-D-alanine => H+ + Undecaprenyl-diphospho-N-acetylmuramoyl-(N-acetylglucosamine)-L-ala-D-glu-meso-2,6-diaminopimeloyl-D-ala-D-ala + UDP  (cytosol)
   Genes: murG [ECS88_0093]

81. Ethanolamine ammonia-lyase (ETHAAL), EC 4.3.1.7
   Ethanolamine => Acetaldehyde + Ammonium  (cytosol)
   Genes: eutC [ECS88_2628] and eutB [ECS88_2629]

82. Fatty-acid-CoA ligase (decanoate transport via vectoral Co-A coupling) (FACOAL100t2pp)
   ATP [cytosol] + CoA [cytosol] + Decanoate (n-C10:0) [periplasm] + H+ [periplasm] => AMP [cytosol] + Decanoyl-CoA (n-C10:0CoA) [cytosol] + H+ [cytosol] + Diphosphate [cytosol]
   Genes: fadD [ECS88_1857] or ydiD [ECS88_1752]

83. Fatty-acid-CoA thioesterase (decanoate) (FACOAE100), EC 3.1.2.2
   Decanoyl-CoA (n-C10:0CoA) + H2O => CoA + Decanoate (n-C10:0) + H+  (cytosol)
   Genes: tesB [ECS88_0449]

84. Fatty-acid-CoA ligase (dodecanoate transport via vectoral Co-A coupling) (FACOAL120t2pp)
   ATP [cytosol] + CoA [cytosol] + Dodecanoate (n-C12:0) [periplasm] + H+ [periplasm] => AMP [cytosol] + Dodecanoyl-CoA (n-C12:0CoA) [cytosol] + H+ [cytosol] + Diphosphate [cytosol]
   Genes: ydiD [ECS88_1752] or fadD [ECS88_1857]

85. Fatty-acid-CoA thioesterase (dodecanoate) (FACOAE120), EC 3.1.2.2
   Dodecanoyl-CoA (n-C12:0CoA) + H2O => CoA + Dodecanoate (n-C12:0) + H+  (cytosol)
   Genes: tesB [ECS88_0449]

86. Fatty-acid-CoA ligase (tetradecanoate transport via vectoral Co-A coupling) (FACOAL140t2pp)
   ATP [cytosol] + CoA [cytosol] + H+ [periplasm] + Tetradecanoate (n-C14:0) [periplasm] => AMP [cytosol] + H+ [cytosol] + Diphosphate [cytosol] + Tetradecanoyl-CoA (n-C14:0CoA) [cytosol]
   Genes: ydiD [ECS88_1752] or fadD [ECS88_1857]

87. Fatty-acid-CoA thioesterase (tetradecanoate) (FACOAE140), EC 3.1.2.2
   H2O + Tetradecanoyl-CoA (n-C14:0CoA) => CoA + H+ + Tetradecanoate (n-C14:0)  (cytosol)
   Genes: tesB [ECS88_0449]

88. Fatty-acid-CoA ligase (tetradecenoate transport via vectoral Co-A coupling) (FACOAL141t2pp)
   ATP [cytosol] + CoA [cytosol] + H+ [periplasm] + Tetradecenoate (n-C14:1) [periplasm] => AMP [cytosol] + H+ [cytosol] + Diphosphate [cytosol] + Tetradecenoyl-CoA (n-C14:1CoA) [cytosol]
   Genes: ydiD [ECS88_1752] or fadD [ECS88_1857]

89. Fatty-acid-CoA thioesterase (tetradecenoate) (FACOAE141)
   H2O + Tetradecenoyl-CoA (n-C14:1CoA) => CoA + H+ + Tetradecenoate (n-C14:1)  (cytosol)
   Genes: tesB [ECS88_0449]

90. Fatty-acid-CoA ligase (hexadecanoate transport via vectoral Co-A coupling) (FACOAL160t2pp)
   ATP [cytosol] + CoA [cytosol] + H+ [periplasm] + Hexadecanoate (n-C16:0) [periplasm] => AMP [cytosol] + H+ [cytosol] + Palmitoyl-CoA (n-C16:0CoA) [cytosol] + Diphosphate [cytosol]
   Genes: ydiD [ECS88_1752] or fadD [ECS88_1857]

91. Fatty-acid-CoA thioesterase (hexadecanoate) (FACOAE160), EC 3.1.2.22, 3.1.2.2
   H2O + Palmitoyl-CoA (n-C16:0CoA) => CoA + H+ + Hexadecanoate (n-C16:0)  (cytosol)
   Genes: tesB [ECS88_0449]

92. Fatty-acid-CoA ligase (hexadecenoate transport via vectoral Co-A coupling) (FACOAL161t2pp)
   ATP [cytosol] + CoA [cytosol] + H+ [periplasm] + Hexadecenoate (n-C16:1) [periplasm] => AMP [cytosol] + H+ [cytosol] + Hexadecenoyl-CoA (n-C16:1CoA) [cytosol] + Diphosphate [cytosol]
   Genes: fadD [ECS88_1857] or ydiD [ECS88_1752]

93. Fatty-acid-CoA thioesterase (hexadecenoate) (FACOAE161)
   H2O + Hexadecenoyl-CoA (n-C16:1CoA) => CoA + H+ + Hexadecenoate (n-C16:1)  (cytosol)
   Genes: tesB [ECS88_0449]

94. Fatty-acid-CoA ligase (octadecanoate transport via vectoral Co-A coupling) (FACOAL180t2pp)
   ATP [cytosol] + CoA [cytosol] + H+ [periplasm] + Octadecanoate (n-C18:0) [periplasm] => AMP [cytosol] + H+ [cytosol] + Diphosphate [cytosol] + Stearoyl-CoA (n-C18:0CoA) [cytosol]
   Genes: ydiD [ECS88_1752] or fadD [ECS88_1857]

95. Fatty-acid-CoA thioesterase (octadecanoate) (FACOAE180), EC 3.1.2.2
   H2O + Stearoyl-CoA (n-C18:0CoA) => CoA + H+ + Octadecanoate (n-C18:0)  (cytosol)
   Genes: tesB [ECS88_0449]

96. Fatty-acid-CoA ligase (octadecenoate transport via vectoral Co-A coupling) (FACOAL181t2pp)
   ATP [cytosol] + CoA [cytosol] + H+ [periplasm] + Octadecenoate (n-C18:1) [periplasm] => AMP [cytosol] + H+ [cytosol] + Octadecenoyl-CoA (n-C18:1CoA) [cytosol] + Diphosphate [cytosol]
   Genes: fadD [ECS88_1857] or ydiD [ECS88_1752]

97. Fatty-acid-CoA thioesterase (octadecenoate) (FACOAE181)
   H2O + Octadecenoyl-CoA (n-C18:1CoA) => CoA + H+ + Octadecenoate (n-C18:1)  (cytosol)
   Genes: tesB [ECS88_0449]

98. Fatty-acid-CoA ligase (hexanoate transport via vectoral Co-A coupling) (FACOAL60t2pp)
   ATP [cytosol] + CoA [cytosol] + H+ [periplasm] + Hexanoate (n-C6:0) [periplasm] => AMP [cytosol] + H+ [cytosol] + Hexanoyl-CoA (n-C6:0CoA) [cytosol] + Diphosphate [cytosol]
   Genes: fadD [ECS88_1857] or ydiD [ECS88_1752]

99. Fatty-acid-CoA thioesterase (hexanoate) (FACOAE60)
   H2O + Hexanoyl-CoA (n-C6:0CoA) => CoA + H+ + Hexanoate (n-C6:0)  (cytosol)
   Genes: tesB [ECS88_0449]

100. Fatty-acid-CoA ligase (octanoate transport via vectoral Co-A coupling) (FACOAL80t2pp)
   ATP [cytosol] + CoA [cytosol] + H+ [periplasm] + Octanoate (n-C8:0) [periplasm] => AMP [cytosol] + H+ [cytosol] + Octanoyl-CoA (n-C8:0CoA) [cytosol] + Diphosphate [cytosol]
   Genes: fadD [ECS88_1857] or ydiD [ECS88_1752]

101. Fatty-acid-CoA thioesterase (octanoate) (FACOAE80)
   H2O + Octanoyl-CoA (n-C8:0CoA) => CoA + H+ + Octanoate (n-C8:0)  (cytosol)
   Genes: tesB [ECS88_0449]

102. Glucosamine-1-phosphate N-acetyltransferase (G1PACT), EC 2.3.1.4, 2.3.1.157
   Acetyl-CoA + D-Glucosamine 1-phosphate => N-Acetyl-D-glucosamine 1-phosphate + CoA + H+  (cytosol)
   Genes: glmU [ECS88_4152]

103. UDP-N-acetylglucosamine diphosphorylase (UAGDP), EC 2.7.7.23
   N-Acetyl-D-glucosamine 1-phosphate + H+ + UTP => Diphosphate + UDP-N-acetyl-D-glucosamine  (cytosol)
   Genes: glmU [ECS88_4152]

104. UDP-N-acetylglucosamine:undecaprenylphosphate N-acetylglucosamine -1-phosphate transferase (ACGAMT)
   UDP-N-acetyl-D-glucosamine + Undecaprenyl phosphate => UMP + Undecaprenyl diphospho N-acetyl-glucosamine  (cytosol)
   Genes: rfe [ECS88_4206]

105. UDP-N-acetyl-D-mannosaminuronic acid transferase (ACMAMUT), EC 2.4.1.180
   UDP-N-acetyl-D-mannosaminouronate + Undecaprenyl diphospho N-acetyl-glucosamine => H+ + UDP + Undecaprenyl-diphospho-N-acetylglucosamine-N-acetylmannosaminuronate  (cytosol)
   Genes: rffM [ECS88_4218]

106. DTDP-N-4-acetamido-4,6-dideoxy-D-galactose transferase (AADDGT), EC 2.4.1.325
   DTDP-4-acetamido-4,6-dideoxy-D-galactose + Undecaprenyl-diphospho-N-acetylglucosamine-N-acetylmannosaminuronate => DTDP + H+ + Undecaprenyl-diphospho N-acetylglucosamine-N-acetylmannosaminuronate-N-acetamido-4,6-dideoxy-D-galactose  (cytosol)
   Genes: rffT [ECS88_4215]

107. UDP-N-acetylglucosamine 2-epimerase (UAG2E), EC 5.1.3.14
   UDP-N-acetyl-D-glucosamine <=> UDP-N-acetyl-D-mannosamine  (cytosol)
   Genes: rffE [ECS88_4208]

108. UDP-N-acetyl-D-mannosamine oxidoreductase (UACMAMO), EC 1.1.1.336
   H2O + 2 NAD+ + UDP-N-acetyl-D-mannosamine => 3 H+ + 2 NADH + UDP-N-acetyl-D-mannosaminouronate  (cytosol)
   Genes: rffD [ECS88_4209]

109. UDP-N-acetylglucosamine 1-carboxyvinyltransferase (UAGCVT), EC 2.5.1.7
   Phosphoenolpyruvate + UDP-N-acetyl-D-glucosamine => Phosphate + UDP-N-acetyl-3-O-(1-carboxyvinyl)-D-glucosamine  (cytosol)
   Genes: murA [ECS88_3571]

110. UDP-N-acetylenolpyruvoylglucosamine reductase (UAPGR), EC 1.3.1.98
   H+ + NADPH + UDP-N-acetyl-3-O-(1-carboxyvinyl)-D-glucosamine => NADP+ + UDP-N-acetylmuramate  (cytosol)
   Genes: murB [ECS88_4436]

111. UDP-N-acetylmuramoyl-L-alanine synthetase (UAMAS), EC 6.3.2.8
   L-Alanine + ATP + UDP-N-acetylmuramate => ADP + H+ + Phosphate + UDP-N-acetylmuramoyl-L-alanine  (cytosol)
   Genes: murC [ECS88_0094]

112. UDP-N-acetylmuramoyl-L-alanyl-D-glutamate synthetase (UAMAGS), EC 6.3.2.9
   ATP + D-Glutamate + UDP-N-acetylmuramoyl-L-alanine => ADP + H+ + Phosphate + UDP-N-acetylmuramoyl-L-alanyl-D-glutamate  (cytosol)
   Genes: murD [ECS88_0091]

113. UDP-N-acetylmuramoyl-L-alanyl-D-glutamyl-meso-2,6-diaminopimelate synthetase (UAAGDS), EC 6.3.2.13
   Meso-2,6-Diaminoheptanedioate + ATP + UDP-N-acetylmuramoyl-L-alanyl-D-glutamate => ADP + H+ + Phosphate + UDP-N-acetylmuramoyl-L-alanyl-D-gamma-glutamyl-meso-2,6-diaminopimelate  (cytosol)
   Genes: murE [ECS88_0088]

114. Glucose-1-phosphate thymidylyltransferase (G1PTT), EC 2.7.7.24
   DTTP + D-Glucose 1-phosphate + H+ => DTDPglucose + Diphosphate  (cytosol)
   Genes: rffH [ECS88_4211]

115. DTDPglucose 4,6-dehydratase (TDPGDH), EC 4.2.1.46
   DTDPglucose => DTDP-4-dehydro-6-deoxy-D-glucose + H2O  (cytosol)
   Genes: rffG [ECS88_4210] or rmlB [ECS88_2138]

116. DTDP-4-amino-4,6-dideoxy-D-glucose transaminase (TDPAGTA), EC 2.6.1.59
   DTDP-4-dehydro-6-deoxy-D-glucose + L-Glutamate => 2-Oxoglutarate + DTDP-4-amino-4,6-dideoxy-D-galactose  (cytosol)
   Genes: rffA [ECS88_4213]

117. DTDP-4-amino-4,6-dideoxy-D-glucose acetyltransferase (TDPADGAT), EC 2.3.1.210
   Acetyl-CoA + DTDP-4-amino-4,6-dideoxy-D-galactose => CoA + DTDP-4-acetamido-4,6-dideoxy-D-galactose + H+  (cytosol)
   Genes: rffC [ECS88_4212]

118. Glutamine-fructose-6-phosphate transaminase (GF6PTA), EC 2.6.1.16
   D-Fructose 6-phosphate + L-Glutamine => D-Glucosamine 6-phosphate + L-Glutamate  (cytosol)
   Genes: glmS [ECS88_4151]

119. Phosphoglucosamine mutase (PGAMT), EC 5.4.2.10
   D-Glucosamine 1-phosphate <=> D-Glucosamine 6-phosphate  (cytosol)
   Genes: glmM [ECS88_3558]

120. Glutamate racemase (GLUR), EC 5.1.1.3
   D-Glutamate <=> L-Glutamate  (cytosol)
   Genes: murI [ECS88_4426]

121. UTP-glucose-1-phosphate uridylyltransferase (irreversible) (GALUi), EC 2.7.7.9, 2.7.7.64
   D-Glucose 1-phosphate + H+ + UTP => Diphosphate + UDPglucose  (cytosol)
   Genes: galU [ECS88_1304]

122. UDPglucose 6-dehydrogenase (UDPGD), EC 1.1.1.22
   H2O + 2 NAD+ + UDPglucose => 3 H+ + 2 NADH + UDP-D-glucuronate  (cytosol)
   Genes: ugd [ECS88_2127]

123. Myo-inositol 1-phosphatase (MI1PP), EC 3.1.3.25
   H2O + 1D-myo-Inositol 1-phosphate => Myo-Inositol + Phosphate  (cytosol)
   Genes: suhB [ECS88_2709]

124. Undecaprenyl-diphosphatase (UDCPDP)
   H2O + Undecaprenyl diphosphate => H+ + Phosphate + Undecaprenyl phosphate  (cytosol)
   Genes: ybjG [ECS88_0858] or pgpB [ECS88_1418] or bacA [ECS88_3455]

125. Undecaprenyl phosphate 4-amino-4-deoxy L-arabinose synthase (UPLA4NT)
   Undecaprenyl phosphate + Uridine 5''-diphospho-{beta}-4-deoxy-4-amino-L-arabinose => Undecaprenyl phosphate-4-amino-4-deoxy-L-arabinose + UDP  (cytosol)
   Genes: yfbF [ECS88_2403]

126. Undecaprenyl-diphosphatase (periplasm) (UDCPDPpp)
   H2O + Undecaprenyl diphosphate => H+ + Phosphate + Undecaprenyl phosphate  (periplasm)
   Genes: pgpB [ECS88_1418] or bacA [ECS88_3455] or ybjG [ECS88_0858]

127. GDP-4-dehydro-6-deoxy-D-mannose epimerase (GDMANE), EC 5
   GDP-4-dehydro-6-deoxy-D-mannose => GDP-4-oxo-L-fucose  (cytosol)
   Genes: fcl [ECS88_2149]

128. GDP-4-oxo-L-fucose reductase (GOFUCR), EC 1.1.1.271
   GDP-4-oxo-L-fucose + H+ + NADPH => GDP-L-fucose + NADP+  (cytosol)
   Genes: fcl [ECS88_2149]

129. GDP-mannose mannosyl hydrolase (GDPMNH)
   GDP-D-mannose + H2O => GDP + H+ + D-Mannose  (cytosol)
   Genes: nudD [ECS88_2148]

130. GDP-mannose phyrophosphatase (GDPMNP), EC 3.6.1.-, 3.6.1.21
   GDP-D-mannose + H2O => GMP + 2 H+ + D-Mannose 1-phosphate  (cytosol)
   Genes: yffH [ECS88_2646]

131. Mannose-1-phosphate guanylyltransferase (GDP) (MAN1PT2), EC 2.7.7.22
   GDP + H+ + D-Mannose 1-phosphate => GDP-D-mannose + Phosphate  (cytosol)
   Genes: cpsB [ECS88_2146]

132. GDP-D-mannose dehydratase (GMAND), EC 4.2.1.47
   GDP-D-mannose => GDP-4-dehydro-6-deoxy-D-mannose + H2O  (cytosol)
   Genes: gmd [ECS88_2150]

Genes: fabG, fabB, fabF, fabA, fabZ, aas, acpP, rffT, rfe, rffM, ddlA, ddlB, fabI, eutC, eutB, acpH, tesB, fadD, ydiD, fcl, nudD, glmU, yffH, rffH, glmS, murI, gmd, galU, suhB, cpsB, glmM, mraY, rffC, rffA, rffG, rmlB, murE, rffD, rffE, murA, murG, murD, murC, murB, ybjG, pgpB, bacA, ugd, murF, yfbF